Compound: Bufotenidine
KEGG compound C13664
Also called: N,N,N-Trimethylserotonin; 5-HTQ

## Properties
Formula: C13H19N2O
Exact mass: 219.1497
Mol weight: 219.30

## Cross-references
CAS: 487-91-2
PubChem: 586257
ChEBI: 31879
NIKKAJI: J39.890J
